Organism: Mus musculus
Assembly: Heterooctamer

Components:
H2ac6 (Histone H2A type 1-C, UniProt C0HKE2), 2 copies
double-stranded DNA fragment (CHEBI:75909), 1 copy
Cenpa (Histone H3-like centromeric protein A, UniProt O35216), 2 copies
H2bc7 (Histone H2B type 1-F/J/L, UniProt P10853), 2 copies
H4c1 (Histone H4, UniProt P62806), 2 copies

Evidence: biological system reconstruction evidence based on orthology evidence used in manual assertion (ECO:0005544)
References: PMID 18097444, PMID 23324462

Complex: CENP-A nucleosome complex
Complex Portal accession: CPX-5705

Replaces conventional H3 in the nucleosome core of centromeric chromatin at the inner plate of the kinetochore. May serve as an epigenetic mark that propagates centromere identity through replication and cell division. Required for recruitment and assembly of kinetochore proteins, and as a consequence required for progress through mitosis, chromosome segregation and cytokinesis

Properties: In the human CENP-A nucleosome, the DNA is wrapped around the histone octamer, consisting of two each of histones H2A, H2B, H4 and CENP-A, in a left-handed orientation.

Gene Ontology: CENP-A containing nucleosome (GO:0043505); protein localization to CENP-A containing chromatin (GO:0061644)